Energy metabolism pathway of A
Differential hypo-osmotic stress responses and regulatory mechanisms of Aspergillus sydowii in amphipod guts and hadal sediments. Zhuo Wang, et al. Appl Environ Microbiol. 2025 Nov;91(11). PMC12628754, F6

Energy metabolism pathway of A. sydowii XTO612 under low osmotic pressure conditions. Red-, green-, and black-labeled genes indicate that genes are upregulated, downregulated, and not significantly expressed, respectively. Gene names and the proteins they encode are listed in Table S4

Candidate Homo sapiens genes, from OCR of the figure and alias matching: PDC, HDC, ACD, ACAA1, GCDH, MT-ND1, MT-CYB
